A compound

[Properties]
Formula: C17H19NO4
Exact mass: 301.1314
Mol weight: 301.34

Name of this compound: Oxymorphone
KEGG compound C08019

[Comment]
Same as: D08323

[Cross-references]
CAS: 76-41-5
PubChem: 10219
ChEBI: 7865
NIKKAJI: J4.174B
